Organism: Bacillus subtilis 168
Source: SubtiWiki functional category

Genes and their functions:
- alr (BSU_04640): peptidoglycan biosynthesis
   product: alanine racemase
   EC: 5.1.1.1
   reaction: L-alanine => D-alanine (according to UniProt)
   essential: yes
- amj (BSU_04230): export of lipid II
   product: lipid II flippase
   localization: cell membrane (according to UniProt)
- asd (BSU_16750): biosynthesis of threonine, lysine, dipicolic acid, peptidoglycan
   product: aspartate-semialdehyde dehydrogenase
   EC: 1.2.1.11
   reaction: L-aspartate 4-semialdehyde + NADP+ + phosphate => 4-phospho-L-aspartate + H+ + NADPH (according to UniProt)
   modification: phosphorylation on Ser-98 AND Tyr-146 [PMID 17218307]
   essential: yes
- dapA (BSU_16770): biosynthesis of lysine and peptidoglycan
   product: dihydrodipicolinate synthase
   EC: 4.2.1.52
   reaction: L-aspartate 4-semialdehyde + pyruvate => (2S,4S)-4-hydroxy-2,3,4,5-tetrahydrodipicolinate + H+ + H2O (according to UniProt)
   localization: cytoplasm (according to Swiss-Prot)
   essential: yes
- dapB (BSU_22490): biosynthesis of lysine and peptidoglycan
   product: dihydrodipicolinate reductase (NADPH)
   EC: 1.3.1.26
   reaction: (S)-2,3,4,5-tetrahydrodipicolinate + H2O + NAD+ => (2S,4S)-4-hydroxy-2,3,4,5-tetrahydrodipicolinate + H+ + NADH (according to UniProt); (S)-2,3,4,5-tetrahydrodipicolinate + H2O + NADP+ => (2S,4S)-4-hydroxy-2,3,4,5-tetrahydrodipicolinate + H+ + NADPH (according to UniProt)
   cofactors: NADP+
   essential: yes
- dapF (BSU_32170): biosynthesis of lysine and peptidoglycan
   product: diaminopimelate epimerase
   EC: 5.1.1.7
   reaction: LL-2,6-diaminoheptanedioate => meso-2,6-diaminopimelate (according to UniProt)
   localization: cytoplasm (according to Swiss-Prot)
   essential: yes
- dapG (BSU_16760): biosynthesis of lysine and peptidoglycan
   product: aspartokinase I (alpha and beta subunits)
   EC: 2.7.2.4
   reaction: ATP + L-aspartate => 4-phospho-L-aspartate + ADP (according to UniProt)
   effectors: inhibited by diaminopimelic acid [PMID 2152900]
   essential: yes
- dat (BSU_09670): peptidoglycan precursor biosynthesis
   product: D-alanine aminotransferase
   EC: 2.6.1.21
   reaction: 2-oxoglutarate + D-alanine => D-glutamate + pyruvate (according to UniProt)
   cofactors: PLP (according to UniProt)
- ddl (BSU_04560): peptidoglycan precursor biosynthesis
   product: D-alanine-D-alanine ligase
   EC: 6.3.2.4
   reaction: ATP + 2 D-alanine => ADP + phosphate + D-alanyl-D-alanine (according to UniProt)
   localization: cytoplasm (according to Swiss-Prot)
   essential: yes
- gcaD (BSU_00500): cell wall metabolism
   product: bifunctional N-acetylglucosamine-1-phosphate
   EC: 2.7.7.23
   reaction: acetyl-CoA + α-D-glucosamine 1-phosphate => CoA + H+ + N-acetyl-α-D-glucosamine 1-phosphate (according to UniProt); H+ + N-acetyl-α-D-glucosamine 1-phosphate + UTP => diphosphate + UDP-N-acetyl-α-D-glucosamine (according to UniProt)
   localization: cytoplasm (according to Swiss-Prot)
   essential: yes
- glmM (BSU_01770): cell wall synthesis, control of c-di-AMP synthesis
   product: phosphoglucosamine mutase, required for cell wall synthesis
   EC: 5.4.2.10
   reaction: D-glucosamine 6-phosphate => α-D-glucosamine 1-phosphate (according to UniProt); inhibition of cdaA activity ([PMID 34678313]) under conditions of osmotic stress (demonstrated in L. monocytogenes ) [PMID 32250026]
   modification: phosphorylation on Ser-100 [PMID 17218307, 17726680, 20097688], this is an autophosphorylation [PMID 20097688]
   essential: yes
- glmR (BSU_34760): regulation of carbon partitioning between central metabolism and peptidoglycan biosynthesis, localization of PBP1
   product: activator of glmS activity
   reaction: GlcNAc-1P + UTP => UDP-N-acetylglucosamine [PMID 36939339]; stimulates glmS activity to facilitate the diversion of carbon from fructose-6-phosphate to peptidoglycan synthesis [PMID 32994436, 30248093]; interacts with yvcJ to facilitate genetic transformation [PMID 32994436]
   effectors: binds UDP-GlcNAc [PMID 28646159], this prevents the interaction with glmS and stimulates interaction with yvcJ [PMID 32994436, 30248093]
   localization: localized as a helical-like pattern [PMID 25012659, 21320184]
- glmS (BSU_01780): cell wall synthesis
   product: glutamine-fructose-6-phosphate transaminase
   EC: 2.6.1.16
   reaction: D-fructose-6-phosphate + L-glutamine => D-glucosamine-6-phosphate + L-glutamate (according to UniProt)
   effectors: activity is stimulated by interaction with  glmR [PMID 32994436, 30248093]
   localization: cytoplasm (according to Swiss-Prot)
   essential: yes
- ldcB (BSU_19620): cell wall synthesis
   product: LD-carboxypeptidase
   reaction: trimming of cell wall peptides (tetrapeptides to tripeptides) wit concomitant release of D-ala [PMID 24909784]
   cofactors: Zn2+ [PMID 24909784]
   localization: extracellular (signal peptide) [PMID 18957862]
- ldt (BSU_14040): cell wall biosynthesis
   product: L,D-transpeptidase
   localization: spore wall (according to Swiss-Prot)
- mraY (BSU_15190): peptidoglycan precursor biosynthesis
   product: phospho-N-acetylmuramoyl-pentapeptide-transferase (meso-2,6-diaminopimelate)
   EC: 2.7.8.13
   reaction: di-trans,octa-cis-undecaprenyl phosphate + UDP-N-acetyl-α-D-muramoyl-L-alanyl-γ-D-glutamyl-L-lysyl-D-alanyl-D-alanine => Mur2Ac(oyl-L-Ala-γ-D-Glu-L-Lys-D-Ala-D-Ala)-diphospho-di-trans,octa-cis-undecaprenol + UMP (according to UniProt)
   localization: cell membrane (according to UniProt); forms banded patterns along the length of the cell, this pattern formation depends on mreB [PMID 20233306]
   essential: yes
- murAA (BSU_36760): peptidoglycan precursor biosynthesis
   product: UDP-N-acetylglucosamine 1-carboxyvinyltransferase
   EC: 2.5.1.7
   reaction: phosphoenolpyruvate + UDP-N-acetyl-α-D-glucosamine => phosphate + UDP-N-acetyl-3-O-(1-carboxyvinyl)-α-D-glucosamine (according to UniProt)
   localization: cytoplasm (according to Swiss-Prot); division septa [PMID 36649910]
   essential: yes
- murAB (BSU_37100): peptidoglycan precursor biosynthesis
   product: UDP-N-acetylglucosamine 1-carboxyvinyltransferase
   EC: 2.5.1.7
   reaction: phosphoenolpyruvate + UDP-N-acetyl-α-D-glucosamine => phosphate + UDP-N-acetyl-3-O-(1-carboxyvinyl)-α-D-glucosamine(according to UniProt)
   localization: cytoplasm (according to Swiss-Prot)
- murB (BSU_15230): peptidoglycan precursor biosynthesis
   product: UDP-N-acetylenolpyruvoylglucosamine reductase
   EC: 1.1.1.158
   reaction: NADP+ + UDP-N-acetyl-α-D-muramate => H+ + NADPH + UDP-N-acetyl-3-O-(1-carboxyvinyl)-α-D-glucosamine (according to UniProt)
   cofactors: FAD (according to UniProt)
   localization: forms banded patterns along the length of the cell, this pattern formation depends on mreB [PMID 20233306]
   essential: yes
- murC (BSU_29790): peptidoglycan precursor biosynthesis
   product: UDP-N-acetylmuramoyl-L-alanine synthetase
   EC: 6.3.2.8
   reaction: ATP + L-alanine + UDP-N-acetyl-α-D-muramate => ADP + H+ + phosphate + UDP-N-acetyl-α-D-muramoyl-L-alanine (according to UniProt)
   localization: cytoplasm (Homogeneous) [PMID 16479537]; forms banded patterns along the length of the cell, this pattern formation depends on mreB [PMID 20233306]
   essential: yes
- murD (BSU_15200): peptidoglycan precursor biosynthesis
   product: UDP-N-acetylmuramoyl-L-alanyl-D-glutamate synthetase
   EC: 6.3.2.9
   reaction: ATP + D-glutamate + UDP-N-acetyl-α-D-muramoyl-L-alanine => ADP + H+ + phosphate + UDP-N-acetyl-α-D-muramoyl-L-alanyl-D-glutamate (according to UniProt)
   localization: cytoplasm (according to Swiss-Prot)
   essential: yes
- murE (BSU_15180): peptidoglycan precursor biosynthesis
   product: UDP-N-acetylmuramoyl-L-alanyl-D-glutamyl-meso-2,6-diaminopimelate synthetase
   EC: 6.3.2.13
   reaction: ATP + meso-2,6-diaminopimelate + UDP-N-acetyl-α-D-muramoyl-L-alanyl-D-glutamate => ADP + H+ + phosphate + UDP-N-acetyl-α-D-muramoyl-L-alanyl-γ-D-glutamyl-meso-diaminopimelate (according to UniProt)
   localization: forms banded patterns along the length of the cell, this pattern formation depends on mreB [PMID 20233306]
   essential: yes
- murF (BSU_04570): peptidoglycan precursor biosynthesis
   product: UDP-N-acetylmuramoyl-L-alanyl-D-glutamyl-meso-2,6- diaminopimeloyl-D-alanyl-D-alanine synthetase
   EC: 6.3.2.10
   reaction: ATP + D-alanyl-D-alanine + UDP-N-acetyl-α-D-muramoyl-L-alanyl-γ-D-glutamyl-L-lysine => ADP + H+ + phosphate + UDP-N-acetyl-α-D-muramoyl-L-alanyl-γ-D-glutamyl-L-lysyl-D-alanyl-D-alanine (according to UniProt)
   localization: cytoplasm (according to Swiss-Prot); forms banded patterns along the length of the cell, this pattern formation depends on mreB [PMID 20233306]
   essential: yes
- murG (BSU_15220): peptidoglycan precursor biosynthesis
   product: UDP-N-acetylglucosamine-N-acetylmuramyl-(pentapeptide)pyrophosphoryl-undecaprenol N-acetylglucosamine transferase
   EC: 2.4.1.227
   reaction: converts lipid I to lipid II by attaching GlcNAc to the bactoprenol carrier-conjugated UDP-N-acetylmuramic acid (UDP-MurNAc) pentapeptide molecule; Mur2Ac(oyl-L-Ala-γ-D-Glu-L-Lys-D-Ala-D-Ala)-diphospho-di-trans,octa-cis-undecaprenol + UDP-N-acetyl-α-D-glucosamine => β-D-GlcNAc-(1→4)-Mur2Ac(oyl-L-Ala-γ-D-Glu-L-Lys-D-Ala-D-Ala)-diphospho-di-trans,octa-cis-undecaprenol + H+ + UDP (according to UniProt)
   effectors: activity during sporulation is stimulated by spoVK [PMID 39405354]
   localization: peripheral membrane protein [PMID 24706874]; associates with membrane areas of increased fluidity [PMID 27791134]; in the presence of daptomycin, MurG delocalizes from the membrane to the cytoplasm [PMID 27791134]; forms banded patterns along the length of the cell, this pattern formation depends on mreB [PMID 17880425]; division septa [PMID 36649910]
   essential: yes
- murJ (BSU_30050): export of lipid II
   product: lipid II flippase
   localization: cell membrane (according to UniProt)
- patA (BSU_14000): biosynthesis of lysine and peptidoglycan
   product: aminotransferase
   EC: 2.6.1.-
   reaction: N-acetyl-2-amino-6-ketopimelate - N-acetyl-L,L-2,6-diaminopimelate [PMID 24261876]; 2-oxoglutarate + N-acetyl-LL-2,6-diaminoheptanedioate => L-2-acetamido-6-oxoheptanedioate + L-glutamate (according to UniProt)
   cofactors: PLP
   localization: cytoplasm (according to Swiss-Prot)
   essential: yes
- pgcA (BSU_09310): interconversion of glucose 6-phosphate and alpha-glucose 1-phosphate
   product: alpha-phosphoglucomutase
   EC: 5.4.2.2
   reaction: α-D-glucose 1-phosphate => α-D-glucose 6-phosphate (according to UniProt); D-glucosamine 6-phosphate => α-D-glucosamine 1-phosphate (secondary activity, this activity is increased by a G47S mutation) [PMID 31589605]
   modification: phosphorylated on ser/ thr/ tyr [PMID 16493705], [PMID 17726680]
- racE (BSU_28390): peptidoglycan precursor biosynthesis
   product: glutamate racemase
   EC: 5.1.1.3
   reaction: L-glutamate => D-glutamate (according to UniProt)
   essential: yes
- spoVB (BSU_27670): spore cortex peptidoglycan synthesis
   product: sporulation-specific MurJ family lipid II flippase
   localization: cell membrane (according to UniProt)
- spoVE (BSU_15210): spore cortex peptidoglycan synthesis
   product: SEDS family peptidoglycan glycosyltransferase
   localization: integral membrane protein, forespore [PMID 17981970]
- walJ (BSU_40370): coordination of cell division with DNA replication
   product: 5'-3' double-stranded DNA exonuclease
   EC: 3.-.-.-
   reaction: 5'-3' exonuclease activity at the 5' termini and at nicks of double-stranded DNA [PMID 23491602]; the enzymatic activity of WalJ directly or indirectly affects cell wall metabolism and is required for accurate coordination of cell division with DNA replication [PMID 21169496]
   cofactors: Mn(II) [PMID 23491602]
- yabM (BSU_00570): alternate pathway for peptidoglycan strand synthesis
   reaction: may function in a previously observed alternate pathway for peptidoglycan strand synthesis [PMID 19648239]
   localization: cell membrane (according to UniProt)
- yciB (BSU_03350): unknown
   product: putative L,D-transpeptidase
   localization: lipoprotein, cell membrane at the cell poles [PMID 20013255]
- ykuQ (BSU_14180): biosynthesis of lysine and peptidoglycan
   product: tetrahydrodipicolinate acetylase
   EC: 2.3.1.89
   reaction: (S)-2,3,4,5-tetrahydrodipicolinate + acetyl-CoA + H2O => CoA + L-2-acetamido-6-oxoheptanedioate (according to UniProt)
   essential: yes
- ykuR (BSU_14190): biosynthesis of lysine and peptidoglycan
   product: N-acetyl-diaminopimelate deacetylase
   EC: 3.5.1.47
   reaction: N-acetyl-LL-2,6-diaminopimelate + H2O -→ acetate + LL-2,6-diaminopimelate [PMID 24261876]
   localization: forms uniformly distributed foci in the cytoplasm [PMID 24261876]
   essential: yes
- ylmD (BSU_15370): quality control to maintain composition and integrity of peptidoglycan
   product: peptidoglycan-editing factor
- yrpC (BSU_26810): peptidoglycan precursor biosynthesis
   product: glutamate racemase
   EC: 5.1.1.3
   reaction: L-glutamate => D-glutamate (according to UniProt)
- csbB (BSU_08600): lipoteichoic acid glycosylation , survival of stress conditions
   product: lipoteichoic acid glycosyltransferase
   localization: cell membrane (according to Swiss-Prot)
- dgkA (BSU_25310): cell wall biosynthesis
   product: undecaprenol kinase
   EC: 2.7.1.107
   reaction: ATP + di-trans,octa-cis-undecaprenol => ADP + di-trans,octa-cis-undecaprenyl phosphate + H+ (according to UniProt)
   localization: cell membrane at the septum [PMID 15743965]
- dgkB (BSU_06720): biosynthesis of lipoteichoic acid
   product: diacylglycerol kinase
   EC: 2.7.1.107
   reaction: 1,2-diacyl-sn-glycerol + ATP => 1,2-diacyl-sn-glycero-3-phosphate + ADP + H+ (according to UniProt)
- ltaS (BSU_07710): biosynthesis of lipoteichoic acid
   product: major lipoteichoic acid synthase
   EC: 2.7.8.-
   cofactors: Mn(2+) [PMID 37794032]
   modification: phosphorylated on Thr-297 [PMID 19229300]; can be phosphorylated by prkC in vitro [PMID 30478337]
   localization: cell membrane, at the septum of the cell [PMID 15743965]; extracellular (signal peptide) [PMID 18957862]
- yfhO (BSU_08610): lipoteichoic acid glycosylation
   product: glycosyltransferase
   reaction: moves GlcNAc sugar moieties from a C55-P intermediate onto the lipoteichoic acid backbone on the outside of the cell [PMID 29343515]
   localization: cell membrane, with large extracellular loop [PMID 29343515]
- yfnI (BSU_07260): biosynthesis of lipoteichoic acid
   product: minor lipoteichoic acid synthetase
   modification: phosphorylation on (Thr-311 OR Ser-312) [PMID 17218307]; can be phosphorylated by prkC on Thr-297 in vitro [PMID 30478337]
   localization: extracellular (signal peptide) [PMID 18957862]
- yqgS (BSU_24840): biosynthesis of lipoteichoic acid
   product: minor lipoteichoic acid synthase
   modification: can be phosphorylated by prkC in vitro [PMID 30478337]
   localization: localizes to the division septum [PMID 19229300]
- yvgJ (BSU_33360): biosynthesis of lipoteichoic acid
   product: lipoteichoic acid synthesis primase
   modification: can be phosphorylated by prkC in vitro [PMID 30478337]
   localization: cell membrane (according to UniProt)
- dltA (BSU_38500): biosynthesis of teichoic acid
   product: D-alanyl-D-alanine carrier protein ligase
   EC: 6.1.1.13
   reaction: ATP + D-alanine + holo-dltC => AMP + D-alanyl-dltC + diphosphate (according to UniProt) [PMID 37308592]
   localization: cytoplasm (according to UniProt)
- dltB (BSU_38510): biosynthesis of teichoic acid
   product: D-alanine transfer from dltC to undecaprenol-phosphate
   localization: cytoplasma membrane [PMID 30283133]
- dltC (BSU_38520): biosynthesis of teichoic acid
   product: D-alanine carrier protein
   EC: 6.1.1.13
   reaction: receives D-alanine from dltA [PMID 37308592]
   modification: modified with the 4-phosphopantetheine (Ppant) group at Ser35, by acpS [PMID 30283133], then further modified with a d-alanyl group by dltA, through a thioester bond [PMID 30283133]
   localization: cytoplasm (according to UniProt)
- dltD (BSU_38530): biosynthesis of teichoic acid
   product: D-alanine transfer from undecaprenol-phosphate to the poly(glycerophosphate) chain
   localization: cell membrane (according to UniProt)
- dltE (BSU_38540): biosynthesis of teichoic acid
   product: D-alanine transfer from undecaprenol-phosphate to the poly(glycerophosphate) chain
   localization: cytoplasm (according to UniProt)
- dltX (BSU_38499): D-alanylation of lipoteichoic acid
   product: membrane microprotein
   reaction: interacts with both dltB and dltD and facilitates the interaction between those proteins [PMID 37308592]; involved in D-alanine transfer from dltB to dltD [PMID 37308592]
   localization: cell membrane (according to UniProt)
- ggaA (BSU_35690): biosynthesis of teichoic acid
   modification: phosphorylated on Arg-85 [PMID 22517742]
- ggaB (BSU_35680): biosynthesis of teichoic acid
   localization: cell membrane (according to UniProt)
- gtaB (BSU_35670): biosynthesis of teichoic acid
   product: UTP-glucose-1-phosphate uridylyltransferase
   EC: 2.7.7.9
   reaction: produces UDP-glucose from UTP and glucose-1-phosphate [PMID 33556370]
   modification: phosphorylated on Arg-76 [PMID 22517742]; phosphorylated on ser/ thr/ tyr [PMID 16493705]
- gtcA (BSU_38210): glycosylation of teichoic acids
   product: flippase for teichoic acid glycosylation
   localization: cell membrane (according to UniProt)
- mnaA (BSU_35660): biosynthesis of teichoic acid
   product: UDP-N-acetylglucosamine 2-epimerase
   EC: 5.1.3.14
   reaction: UDP-N-acetyl-α-D-glucosamine => UDP-N-acetyl-α-D-mannosamine (according to UniProt)
   localization: cytoplasm (according to Swiss-Prot)
   essential: yes
- pgcA (BSU_09310): interconversion of glucose 6-phosphate and alpha-glucose 1-phosphate
   product: alpha-phosphoglucomutase
   EC: 5.4.2.2
   reaction: α-D-glucose 1-phosphate => α-D-glucose 6-phosphate (according to UniProt); D-glucosamine 6-phosphate => α-D-glucosamine 1-phosphate (secondary activity, this activity is increased by a G47S mutation) [PMID 31589605]
   modification: phosphorylated on ser/ thr/ tyr [PMID 16493705], [PMID 17726680]
- tagA (BSU_35750): biosynthesis of teichoic acid
   product: UDP-N-acetyl-D-mannosamine transferase
   EC: 2.4.1.187
   reaction: N-acetyl-α-D-glucosaminyl-1-diphospho-di-trans,octa-cis-undecaprenol + UDP-N-acetyl-α-D-mannosamine => H+ + N-acetyl-β-D-mannosaminyl-(1→4)-N-acetyl-α-D-glucosaminyl di-trans,octa-cis-undecaprenyl diphosphate + UDP (according to UniProt)
   localization: secreted (according to Swiss-Prot)
   essential: yes
- tagB (BSU_35760): biosynthesis of teichoic acid
   product: putative CDP-glycerol:glycerol phosphate glycerophosphotransferase
   EC: 2.7.8.-
   reaction: adds a single glycerol phosphate residue to the non-reducing end of the undecaprenol-phosphate-linked N-acetylmannosamine-(1,4)-N-acetylglucosamine-1-phosphate [PMID 17660278]; CDP-glycerol + N-acetyl-β-D-mannosaminyl-(1→4)-N-acetyl-α-D-glucosaminyl di-trans,octa-cis-undecaprenyl diphosphate => 4-O-[(2R)-glycerylphospho]-N-acetyl-β-D-mannosaminyl-(1→4)-N-acetyl-α-D-glucosaminyl di-trans,octa-cis-undecaprenyl diphosphate + CMP + H+ (according to UniProt)
   localization: cell membrane [PMID 17660278]
   essential: yes
- tagC (BSU_35770): biosynthesis of teichoic acid
   localization: cytoplasm (homogenous) [PMID 16479537]
- tagD (BSU_35740): biosynthesis of teichoic acid
   product: glycerol-3-phosphate cytidylyltransferase
   EC: 2.7.7.39
   reaction: CTP + H+ + sn-glycerol 3-phosphate => CDP-glycerol + diphosphate (according to UniProt)
   localization: cytoplasm (according to Swiss-Prot)
   essential: yes
- tagE (BSU_35730): biosynthesis of teichoic acid
   product: UDP-glucose:polyglycerol phosphate glucosyltransferase
   EC: 2.4.1.52
   reaction: transfer of glucose from UDP-glucose to glycerol phosphate in polymeric form [PMID 21558268]; 4-O-{[(2R)-1-glycerylphospho](n)-(2R)-1-glycerylphospho}-N-acetyl-β-D-mannosaminyl-(1→4)-N-acetyl-α-D-glucosaminyl undecaprenyl diphosphate + n UDP-α-D-glucose => 4-O-{[(2R)-2-α-D-glucosyl-1-glycerylphospho](n)-(2R)-1-glycerylphospho}-N-acetyl-β-D-mannosaminyl-(1→4)-N-acetyl-α-D-glucosaminyl undecaprenyl diphosphate + n H+ + n UDP (according to UniProt)
   modification: phosphorylation on Ser-2 [PMID 17218307]
   localization: cytoplasm (according to Swiss-Prot)
- tagF (BSU_35720): biosynthesis of teichoic acid
   product: CDP-glycerol:polyglycerol phosphate glycero-phosphotransferase
   EC: 2.7.8.12
   reaction: 4-O-[(2R)-glycerylphospho]-N-acetyl-β-D-mannosaminyl-(1→4)-N-acetyl-α-D-glucosaminyl di-trans,octa-cis-undecaprenyl diphosphate + n CDP-glycerol => 4-O-{[(2R)-1-glycerylphospho](n)-(2R)-1-glycerylphospho}-N-acetyl-β-D-mannosaminyl-(1→4)-N-acetyl-α-D-glucosaminyl undecaprenyl diphosphate + n CMP + n H+ (according to UniProt)
   localization: membrane associated [PMID 18763711]
   essential: yes
- tagG (BSU_35710): Biosynthesis of teichoic acid
   product: ABC transporter for teichoic acid translocation (permease)
   localization: cell membrane (according to UniProt)
   essential: yes
- tagH (BSU_35700): Biosynthesis of teichoic acid
   product: ABC transporter for teichoic acid translocation (ATP-binding protein)
   EC: 3.6.3.40
   reaction: ATP + H2O + teichoic acid(Side 1) => ADP + phosphate + teichoic acid(Side 2) (according to UniProt)
   localization: membrane associated (via tagG) [PMID 10092453]
   essential: yes
- tagO (BSU_35530): biosynthesis of teichoic acid
   product: undecaprenyl-phosphate-GlcNAc-1-phosphate transferase
   EC: 2.7.8.33
   reaction: di-trans,octa-cis-undecaprenyl phosphate + UDP-N-acetyl-α-D-glucosamine => N-acetyl-α-D-glucosaminyl-1-diphospho-di-trans,octa-cis-undecaprenol + UMP (according to UniProt)
   localization: cell membrane (according to UniProt)
   essential: yes
- yngA (BSU_18170): glycosylation of teichoic acids
   product: flippase for teichoic acid glycosylation
   localization: cell membrane (according to UniProt)
- tuaA/1 (BSU_35609): biosynthesis of teichuronic acid
   product: lipid carrier sugar transferase
   reaction: di-trans,octa-cis-undecaprenyl phosphate + UDP-N-acetyl-α-D-galactosamine => N-acetyl-α-D-galactosaminyl-1-diphospho-di-trans,octa-cis-undecaprenol + UMP (according to UniProt)
- tuaA/2 (BSU_35610): biosynthesis of teichuronic acid
   product: lipid carrier sugar transferase
   reaction: di-trans,octa-cis-undecaprenyl phosphate + UDP-N-acetyl-α-D-galactosamine => N-acetyl-α-D-galactosaminyl-1-diphospho-di-trans,octa-cis-undecaprenol + UMP (according to UniProt)
- tuaB (BSU_35600): biosynthesis of teichuronic acid
   localization: cell membrane (according to UniProt)
   essential: yes
- tuaC (BSU_35590): biosynthesis of teichuronic acid
   product: sugar transferase
- tuaD (BSU_35580): biosynthesis of teichuronic acid
   product: UDP glucose 6-dehydrogenase
   EC: 1.1.1.22
   reaction: H2O + 2 NAD+ + UDP-α-D-glucose => 3 H+ + 2 NADH + UDP-α-D-glucuronate (according to UniProt)
   effectors: ptkA-dependent phosphorylation stimulates TuaD activity [PMID 12970183]
   modification: phosphorylation on a Tyr residue by ptkA [PMID 12970183], dephosphorylated by ptpZ [PMID 15866923]
   localization: cytoplasm (according to Swiss-Prot)
- tuaE (BSU_35570): biosynthesis of teichuronic acid
   localization: cell membrane (according to UniProt)
- tuaF (BSU_35560): biosynthesis of teichuronic acid
   localization: cell membrane (according to UniProt)
- tuaG (BSU_35550): biosynthesis of teichuronic acid
   product: sugar transferase
- tuaH (BSU_35540): biosynthesis of teichuronic acid
   product: sugar transferase
- bcrC (BSU_36530): cell wall synthesis, resistance to bacitracin and oxidative stress
   product: undecaprenyl pyrophosphate phosphatase
   EC: 3.6.1.27
   reaction: undecaprenyl pyrophosphate - undecaprenyl phosphate; di-trans,octa-cis-undecaprenyl diphosphate + H2O => di-trans,octa-cis-undecaprenyl phosphate + H+ + phosphate (according to UniProt)
   effectors: inhibited by heptaprenyl pyrophosphate which accumulates in a ytpB mutant [PMID 24806199]
   localization: cell membrane (according to Swiss-Prot)
- uppS (BSU_16530): cell wall biosynthesis
   product: undecaprenyl pyrophosphate synthetase
   EC: 2.5.1.31
   reaction: catalyzes eight consecutive condensation reactions of isopentenyl pyrophosphate (IPP) with farnesyl pyrophosphate (FPP) to form undecaprenyl pyrophosphate
   essential: yes
- upsH (BSU_22980): maintainance of the pool of undecaprenyl phosphate
   product: undecaprenyl-diphosphate teichoic acid hydrolase
- ushA (BSU_23830): maintainance of the pool of undecaprenyl phosphate
   product: undecaprenyl-monophosphate sugar hydrolase

The category is: Biosynthesis of cell wall components

Parent categories: Metabolism > Additional metabolic pathways

Sub-categories: Biosynthesis of teichoic acid; Biosynthesis of teichuronic acid; Biosynthesis of peptidoglycan; Biosynthesis of lipoteichoic acid
